Organism: Vibrio campbellii (strain ATCC BAA-1116)

Member: tRNA (guanine-N(7)-)-methyltransferase, gene trmB (VIBHAR_03590), UniProt A7MTN8, EC 2.1.1.33
  guanosine(46) in tRNA + S-adenosyl-L-methionine = N(7)-methylguanosine(46) in tRNA + S-adenosyl-L-homocysteine [RHEA:42708]
  Function: Catalyzes the formation of N(7)-methylguanine at position 46 (m7G46) in tRNA.
  Evidence for the pathway: by sequence model

Pathway: N(7)-methylguanine-tRNA biosynthesis (trna modification) in Vibrio campbellii (strain ATCC BAA-1116).
